Text mining of the figure suggests these Homo sapiens genes: NPR1

Caption: Model of the influence of the NRT2.1 gene on the SA, JA, and ABA defense signaling pathways. In the absence of a functional NRT2.1 gene, the plant is less sensitive to coronatine; therefore, the manipulation of the plant’s defensive metabolism by the bacterium is less efficient. In the mutant, JA- and ABA-dependent signaling display irregular activation, and SA-dependent responses are primed in the presence of the pathogen. Thus, the mutation affects the SA pathway directly and also the negative cross talk between the ABA and JA pathways. Only those signal transduction elements that are affected in nrt2 are represented. Green indicates down-regulated processes, and red represents up-regulated processes. Black crosses indicate the altered processes in the nrt2 mutant. [See online article for color version of this figure.]
Paper: A Deletion in NRT2.1 Attenuates Pseudomonas syringae-Induced Hormonal Perturbation, Resulting in Primed Plant Defenses. Gemma Camañes, et al. Plant Physiol. 2012 Feb;158(2):1054-1066. PMC3271742, F6
Pathway figure: Model of the influence of the NRT2.1 gene on the SA, JA, and ABA defense signaling pathways
